Source: MetaCyc pathway diagram

Processes:
1. H2O + AMP => adenosine + phosphate
   catalysed by: PhoA; cN-I (needs or is activated by GTP, Mg2+, ADP); 5'-nucleotidase (needs or is activated by Mg2+, Cu2+) (inhibited by adenosine, phosphate, cyclic-AMP, cyclic-GMP); 5'-NT
2. H+ + H2O + adenosine => inosine + ammonium
   catalysed by: Add (inhibited by coformycin, p-chloromercuribenzoate); adenosine deaminase (inhibited by 2'-deoxycoformycin, EHNA); adenosine deaminase
3. inosine + phosphate <=> α-D-ribose-1-phosphate + hypoxanthine
   catalysed by: PpnP; XapA; PNP; DeoD (inhibited by formycin A, N(6)-methylformycin A, formycin B)
4. hypoxanthine + NAD+ + H2O => xanthine + H+ + NADH
   catalysed by: putative xanthine dehydrogenase (XdhC, XdhA, XdhB); At4G34890 (inhibited by potassium cyanide, allopurinol, p-hydroxymercuribenzoate); XD; purine hydroxylase (purine hydroxylase α subunit, purine hydroxylase γ subunit, purine hydroxylase δ subunit, purine hydroxylase β subunit); xanthine oxidoreductase
5. H2O + NAD+ + xanthine <=> NADH + H+ + urate
   catalysed by: XD; xanthine oxidoreductase; putative xanthine dehydrogenase (XdhC, XdhA, XdhB); xanthine dehydrogenase (xanthine dehydrogenase α subunit, xanthine dehydrogenase γ subunit, xanthine dehydrogenase β subunit) (needs or is activated by FAD, an iron-sulfur cluster, Se0, MoO2-molybdopterin cofactor) (inhibited by hydrogen cyanide); xanthine dehydrogenase; At4G34890 (inhibited by allopurinol, potassium cyanide, p-hydroxymercuribenzoate); XDH; xanthine oxidase

Pathway name: adenosine nucleotides degradation II

Identifier: SALVADEHYPOX-PWY
